Pathway: tetrahydrofolate interconversion
Organism: Xylella fastidiosa (strain Temecula1 / ATCC 700964)

Class: One-carbon metabolism

Member: Bifunctional protein FolD, gene folD (PD_1449), UniProt Q87BK4, EC 1.5.1.5, 3.5.4.9
  (6R)-5,10-methylene-5,6,7,8-tetrahydrofolate + NADP(+) = (6R)-5,10-methenyltetrahydrofolate + NADPH [RHEA:22812]
  (6R)-5,10-methenyltetrahydrofolate + H2O = (6R)-10-formyltetrahydrofolate + H(+) [RHEA:23700]
  Evidence for the pathway: by sequence model
Member: Serine hydroxymethyltransferase, gene glyA (PD_1750), UniProt Q87AS2, EC 2.1.2.1
  (6R)-5,10-methylene-5,6,7,8-tetrahydrofolate + glycine + H2O = (6S)-5,6,7,8-tetrahydrofolate + L-serine [RHEA:15481]
  Cofactors: pyridoxal 5'-phosphate
  Location: Cytoplasm
  Function: Catalyzes the reversible interconversion of serine and glycine with tetrahydrofolate (THF) serving as the one-carbon carrier. This reaction serves as the major source of one-carbon groups required for the biosynthesis of purines, thymidylate, methionine, and other important biomolecules. Also exhibits THF-independent aldolase activity toward beta-hydroxyamino acids, producing glycine and aldehydes, via a retro-aldol mechanism.
  Evidence for the pathway: by sequence model
